Subunit: OXT
Organism: Homo sapiens

Complexes listed under this subunit:
OXT [Guide2Pharma; PMID 7475979, 7774575, 8106369, 9459574, 16158071, 9884074, 8955347, 10519430, 12660315, 9322919, 9264324, 9334232]